ModelSEED biochemistry: compounds

ADP-D-ribose 2'-phosphate (cpd40036): formula C15H20N5O17P3, charge -4; SMILES Nc1ncnc2c1ncn2[C@@H]1O[C@H](COP(=O)([O-])OP(=O)([O-])OC2O[C@H](CO)[C@@H](O)[C@H]2O)[C@@H](O)[C@H]1OP(=O)([O-])[O-]; InChIKey OCOLIMYIUOUURJ-TYASJMOZSA-J; synonyms 2'-phosphonatoadenosine 5'-[3-(D-ribofuranosyl) diphosphate]; ChEBI 58673; reaction: H2O + NADP => H+ + Nicotinamide + ADP-D-ribose 2'-phosphate (rxn49310)
4-amino-4-deoxy-beta-L-arabinopyranosyl-lipid A (cpd40039): formula C17H31N3O18P2R4, charge 0; SMILES *[NH2+][C@H]1[C@H](OC[C@H]2O[C@H](OP(=O)([O-])[O-])[C@H]([NH2+]*)[C@@H](O*)[C@@H]2O)O[C@H](CO)[C@@H](OP(=O)([O-])O[C@H]2OC[C@H]([NH3+])[C@H](O)[C@H]2O)[C@@H]1O*; ChEBI 58714; reaction: Undecaprenyl phosphate alpha-L-Ara4N + lipid A <=> di-trans,poly-cis-Undecaprenyl phosphate + 4-amino-4-deoxy-beta-L-arabinopyranosyl-lipid A (rxn53203)
(25R)-3alpha,7alpha-dihydroxy-5beta-cholestan-26-oyl-CoA (cpd40042): formula C48H76N7O19P3S, charge -4; SMILES C[C@H](CCC[C@@H](C)[C@H]1CC[C@H]2[C@@H]3[C@H](O)C[C@@H]4C[C@H](O)CC[C@]4(C)[C@H]3CC[C@]12C)C(=O)SCCNC(=O)CCNC(=O)[C@H](O)C(C)(C)COP(=O)([O-])OP(=O)([O-])OC[C@H]1O[C@@H](n2cnc3c(N)ncnc32)[C@H](O)[C@@H]1OP(=O)([O-])[O-]; InChIKey SBYLHTNKEWSLBA-NOMRFMDASA-J; synonyms 3'-phosphonatoadenosine 5'-{3-[(3R)-4-({3-[(2-{[(25R)-3alpha,7alpha-dihydroxy-5beta-cholestan-26-oyl]sulfanyl}ethyl)amino]-3-oxopropyl}amino)-3-hydroxy-2,2-dimethyl-4-oxobutyl] diphosphate}; ChEBI 58752; reaction: ATP + CoA + 3alpha,7alpha-Dihydroxy-5beta-cholestanate <=> PPi + AMP + (25R)-3alpha,7alpha-dihydroxy-5beta-cholestan-26-oyl-CoA (rxn49430)
3-hydroxycyclohexa-1,5-diene-1-carbonyl-CoA (cpd40046): formula C28H38N7O18P3S, charge -4; SMILES CC(C)(COP(=O)([O-])OP(=O)([O-])OC[C@H]1O[C@@H](n2cnc3c(N)ncnc32)[C@H](O)[C@@H]1OP(=O)([O-])[O-])[C@@H](O)C(=O)NCCC(=O)NCCSC(=O)C1=CC(O)CC=C1; InChIKey QDXKTBIXZUTNGC-CRVKRRNDSA-J; synonyms 3'-phosphonatoadenosine 5'-{3-[(3R)-3-hydroxy-4-{[3-({2-[(3-hydroxycyclohexa-1,5-diene-1-carbonyl)sulfanyl]ethyl}amino)-3-oxopropyl]amino}-2,2-dimethyl-4-oxobutyl] diphosphate}; 3-hydroxycyclohexa-1,5-diene-1-carbonyl-CoA tetraanion; 3-hydroxycyclohexa-1,5-diene-1-carbonyl-coenzyme A(4-); ChEBI 58801; reaction: 2 H2O + 2 ATP + 3-Hydroxybenzoyl-CoA + Donor-H2 <=> 2 ADP + 2 Phosphate + Sulfur-Acceptors + 3-hydroxycyclohexa-1,5-diene-1-carbonyl-CoA (rxn49682)
a secondary aliphatic amine (cpd40050): formula CH4NR2, charge 1; SMILES *C[NH2+]*; ChEBI 58855; reaction: H2O + O2 + a secondary aliphatic amine <=> H2O2 + Aralkylamine + an_aldehyde (rxn49769)
an N-carbamoyl-L-alpha-amino acid (cpd40052): formula C3H4N2O3R, charge -1; SMILES *[C@H](NC(N)=O)C(=O)[O-]; ChEBI 58865; reaction: H2O + 2 H+ + an N-carbamoyl-L-alpha-amino acid <=> CO2 + NH3 + L-Amino acid (rxn49152)
N-acetylphosphinothricin (cpd40054): formula C7H12NO5P, charge -2; SMILES CC(=O)NC(CCP(C)(=O)[O-])C(=O)[O-]; InChIKey VZVQOWUYAAWBCP-UHFFFAOYSA-L; synonyms 2-acetamido-4-(methylphosphinato)butanoate; ChEBI 58879; reaction: Acetyl-CoA + Phosphinothricin <=> CoA + H+ + N-acetylphosphinothricin (rxn48766)
an alpha-D-glucuronoside (cpd40056): formula C6H8O7R, charge -1; SMILES *O[C@H]1O[C@H](C(=O)[O-])[C@@H](O)[C@H](O)[C@H]1O; ChEBI 58899; reaction: H2O + an alpha-D-glucuronoside <=> Alcohol + Glucuronate (rxn49322)
thyroxine sulfate (cpd40057): formula C15H10I4NO7S, charge -1; SMILES [NH3+]C(Cc1cc(I)c(Oc2cc(I)c(OS(=O)(=O)[O-])c(I)c2)c(I)c1)C(=O)[O-]; InChIKey QYXIJUZWSSQICT-UHFFFAOYSA-M; synonyms 2-azaniumyl-3-{4-[3,5-diiodo-4-(sulfonatooxy)phenoxy]-3,5-diiodophenyl}propanoate; ChEBI 58910; reaction: Adenosine 3-5-bisphosphate + H+ + thyroxine sulfate => 3-phosphoadenylylsulfate + T4 (rxn49771)
an N-acyl-L-homoserine (cpd40059): formula C5H7NO4R, charge -1; SMILES *C(=O)N[C@@H](CCO)C(=O)[O-]; ChEBI 58921; reaction: H2O + N-Acyl-L-homoserine lactone <=> H+ + an N-acyl-L-homoserine (rxn49489)
(E)-4-oxonon-2-enal (cpd40060): formula C9H14O2, charge 0; SMILES CCCCCC(=O)/C=C/C=O; InChIKey SEPPVOUBHWNCAW-FNORWQNLSA-N; synonyms (2E)-4-oxonon-2-enal; 4-Oxo-2-nonenal; ONE; ChEBI 58972; reaction: NADP + (E)-4-oxonon-2-en-1-ol <=> NADPH + H+ + (E)-4-oxonon-2-enal (rxn54466)
methyl 8-{[alpha-L-Fuc-(1->2)-beta-D-Gal-(1->4)-[alpha-L-Fuc-(1->3)]-beta-D-GlcNAc]oxy}nonanoate (cpd40062): formula C36H63NO21, charge 0; SMILES COC(=O)CCCCCCCCO[C@@H]1O[C@H](CO)[C@@H](O[C@@H]2O[C@H](CO)[C@H](O)[C@H](O)[C@H]2O[C@@H]2O[C@@H](C)[C@@H](O)[C@@H](O)[C@@H]2O)[C@H](O[C@@H]2O[C@@H](C)[C@@H](O)[C@@H](O)[C@@H]2O)[C@H]1NC(C)=O; InChIKey GYEHUDFSLYCYMM-VQIHNLMTSA-N; synonyms methyl 9-{[6-deoxy-alpha-L-galactopyranosyl-(1->3)-[6-deoxy-alpha-L-galactopyranosyl-(1->2)-beta-D-galactopyranosyl-(1->4)]-2-acetamido-2-deoxy-beta-D-glucopyranosyl]oxy}nonanoate; nLe(y); nonoate methyl ester Lewis Y; ChEBI 59047; reaction: GDP-beta-L-fucose + methyl 8-{[alpha-L-fucosyl-(1->2)-beta-D-galactosyl-(1->4)-N-acetyl-beta-D-glucosaminyl]oxy}nonanoate <=> GDP + H+ + methyl 8-{[alpha-L-Fuc-(1->2)-beta-D-Gal-(1->4)-[alpha-L-Fuc-(1->3)]-beta-D-GlcNAc]oxy}nonanoate (rxn55341)
alpha-L-Fuc-(1->2)-beta-D-Gal-(1->3)-[alpha-L-Fuc-(1->4)]-D-GlcNAc (cpd40063): formula C26H45NO19, charge 0; SMILES CC(=O)N[C@H]1C(O)O[C@H](CO)[C@@H](O[C@@H]2O[C@@H](C)[C@@H](O)[C@@H](O)[C@@H]2O)[C@@H]1O[C@@H]1O[C@H](CO)[C@H](O)[C@H](O)[C@H]1O[C@@H]1O[C@@H](C)[C@@H](O)[C@@H](O)[C@@H]1O; InChIKey OXNGKCPRVRBHPO-VIXGDSECSA-N; synonyms 6-deoxy-alpha-L-galactopyranosyl-(1->4)-[6-deoxy-alpha-L-galactopyranosyl-(1->2)-beta-D-galactopyranosyl-(1->3)]-2-acetamido-2-deoxy-D-glucopyranose; Fucalpha1-2Galbeta1-3(Fucalpha1-4)GlcNAc; Fucalpha1-2Galbeta1-3[Fucalpha1-4]GlcNAc; Fucalpha1-4(Fucalpha1-2Galbeta1-3)GlcNAc; Fucalpha1-4[Fucalpha1-2Galbeta1-3]GlcNAc; Le(b); Lewis b antigen; WURCS=2.0/3,4,3/[a2122h-1x_1-5_2*NCC/3=O][a2112h-1b_1-5][a1221m-1a_1-5]/1-2-3-3/a3-b1_a4-d1_b2-c1; ChEBI 59440; reaction: GDP-beta-L-fucose + alpha-L-Fuc-(1->2)-beta-D-Gal-(1->3)-D-GlcNAc <=> GDP + H+ + alpha-L-Fuc-(1->2)-beta-D-Gal-(1->3)-[alpha-L-Fuc-(1->4)]-D-GlcNAc (rxn55357)
mycothiol S-conjugate (cpd40064): formula C17H29N2O12RS, charge 0; SMILES *SC[C@H](NC(C)=O)C(=O)N[C@H]1[C@@H](O[C@@H]2[C@H](O)[C@H](O)[C@@H](O)[C@H](O)[C@H]2O)O[C@H](CO)[C@@H](O)[C@@H]1O; synonyms mycothiol S-conjugates; ChEBI 59633; reaction: H2O + mycothiol S-conjugate <=> H+ + 1-O-(2-Amino-2-deoxy-alpha-D-glucopyranosyl)-1D-myo-inositol + an N-acetyl-L-cysteine-S-conjugate (rxn50517)
gibberellin A3 O-beta-D-glucoside (cpd40067): formula C25H31O11, charge -1; SMILES C=C1C[C@]23C[C@@]1(O)CC[C@H]2[C@@]12C=C[C@H](O[C@@H]4O[C@H](CO)[C@@H](O)[C@H](O)[C@H]4O)[C@@](C)(C(=O)O1)[C@H]2[C@@H]3C(=O)[O-]; InChIKey WUTOEZVIPGBMEA-HRHVLVCKSA-M; synonyms (1R,2R,5S,8S,9S,10R,11S,12S)-12-(beta-D-glucopyranosyloxy)-5-hydroxy-11-methyl-6-methylidene-16-oxo-15-oxapentacyclo[9.3.2.1(5,8).0(1,10).0(2,8)]heptadec-13-ene-9-carboxylate; 2beta-(beta-D-glucopyranosyloxy)-2beta-hydroxy-1beta-methyl-8-methylidene-13-oxo-4a,1alpha-epoxymethano-4aalpha,4bbeta-gibb-3-ene-10beta-carboxylate; ChEBI 59791; reaction: UDP-glucose + gibberellin A3 <=> UDP + H+ + gibberellin A3 O-beta-D-glucoside (rxn49323)
an N-acyl-D-amino acid (cpd40069): formula C3H2NO3R2, charge -1; SMILES *C(=O)N[C@H](*)C(=O)[O-]; synonyms N-acyl-D-alpha-amino acid(1-); ChEBI 59876; reaction: H2O + H+ + an N-acyl-D-amino acid <=> D-Amino acid + a carboxylate (rxn49201)
4-O-phosphohygromycin B (cpd40071): formula C20H39N3O16P, charge 1; SMILES C[NH2+][C@H]1C[C@@H]([NH3+])[C@H](O)[C@@H](O[C@@H]2O[C@H](CO)[C@H](O)[C@@H]3O[C@]4(O[C@H]23)O[C@H](C([NH3+])CO)[C@H](O)[C@H](O)[C@H]4O)[C@@H]1OP(=O)([O-])[O-]; InChIKey SYTZKXOAVUXHFS-DMVNDESQSA-O; synonyms (1R,2S,3R,5S,6R)-3-azaniumyl-2-hydroxy-5-(methylazaniumyl)-6-(phosphononatooxy)cyclohexyl O-6-azaniumyl-6-deoxy-L-glycero-D-galacto-heptopyranosylidene-(1->2-3)-beta-D-talopyranoside; ChEBI 59917; reaction: ATP + hygromycin B <=> ADP + H+ + 4-O-phosphohygromycin B (rxn49740)
D-glycero-D-manno-heptose 1,7-bisphosphate (cpd40072): formula C7H12O13P2, charge -4; SMILES O=P([O-])([O-])OC[C@@H](O)[C@H]1OC(OP(=O)([O-])[O-])[C@@H](O)[C@@H](O)[C@@H]1O; InChIKey LMTGTTLGDUACSJ-NNPWBXLPSA-J; synonyms (5R)-5-[(1R)-1-hydroxy-2-(phosphonatooxy)ethyl]-1-O-phosphonato-D-lyxopyranose; ChEBI 59957; reaction: H2O + D-glycero-D-manno-heptose 1,7-bisphosphate <=> Phosphate + D-glycero-D-manno-heptose 1-phosphate (rxn52637)
alpha-selinene (cpd40073): formula C15H24, charge 0; SMILES C=C(C)[C@@H]1CC[C@@]2(C)CCC=C(C)[C@@H]2C1; InChIKey OZQAPQSEYFAMCY-QLFBSQMISA-N; synonyms (2R,4aR,8aR)-4a,8-dimethyl-2-(prop-1-en-2-yl)-1,2,3,4,4a,5,6,8a-octahydronaphthalene; (2R-(2alpha,4aalpha,8abeta))-1,2,3,4,4a,5,6,8a-octahydro-4a,8-dimethyl-2-(1-methylethenyl)naphthalene; 2-Isopropenyl-4a,8-dimethyl-1,2,3,4,4a,5,6,8a-octahydronaphthalene; Eudesma-3,11-diene; MetaCyc CPD-21652; ChEBI 59961; reaction: Farnesyldiphosphate => PPi + alpha-selinene (rxn52394)
pelargonidin 3-O-rutinoside 5-O-beta-D-glucoside (cpd40074): formula C33H40O19, charge 0; SMILES C[C@@H]1O[C@@H](OC[C@H]2O[C@@H](Oc3cc4c(O[C@@H]5O[C@H](CO)[C@@H](O)[C@H](O)[C@H]5O)cc([O-])cc4[o+]c3-c3ccc(O)cc3)[C@H](O)[C@@H](O)[C@@H]2O)[C@H](O)[C@H](O)[C@H]1O; InChIKey YTMOEUVNNYCFEO-WYHZMSGGSA-N; synonyms 3-{[6-O-(6-deoxy-alpha-L-mannopyranosyl)-beta-D-glucopyranosyl]oxy}-5-(beta-D-glucopyranosyloxy)-2-(4-hydroxyphenyl)chromenium-7-olate; 3-{[6-O-(alpha-L-rhamnopyranosyl)-beta-D-glucopyranosyl]oxy}-5-(beta-D-glucopyranosyloxy)-2-(4-hydroxyphenyl)chromenium-7-olate; ChEBI 60001; reaction: UDP-glucose + Pelargonidin 3-O-rutinoside => UDP + H+ + pelargonidin 3-O-rutinoside 5-O-beta-D-glucoside (rxn49646)
D-glycero-D-manno-heptose 1-phosphate (cpd40075): formula C7H13O10P, charge -2; SMILES O=P([O-])([O-])OC1O[C@H]([C@H](O)CO)[C@@H](O)[C@H](O)[C@@H]1O; InChIKey KMEJCSKJXSBBAN-NNPWBXLPSA-L; ChEBI 60002; reaction: H2O + D-glycero-D-manno-heptose 1,7-bisphosphate <=> Phosphate + D-glycero-D-manno-heptose 1-phosphate (rxn52637)
6-O-[(E)-sinapoyl]-D-glucono-1,5-lactone (cpd40079): formula C17H20O10, charge 0; SMILES COc1cc(/C=C/C(=O)OC[C@H]2OC(=O)[C@H](O)[C@@H](O)[C@@H]2O)cc(OC)c1O; InChIKey PYUYAAQFJLICNF-MXWIPWLSSA-N; synonyms 6-O-sinapoylgluconolactone; [(2R,3S,4S,5R)-3,4,5-trihydroxy-6-oxotetrahydro-2H-pyran-2-yl]methyl (2E)-3-(4-hydroxy-3,5-dimethoxyphenyl)prop-2-enoate; ChEBI 60076; reaction: Gluconolactone + Sinapoyl-CoA <=> CoA + 6-O-[(E)-sinapoyl]-D-glucono-1,5-lactone (rxn48895)
4-O-feruloyl-D-quinate (cpd40080): formula C17H19O9, charge -1; SMILES COc1cc(/C=C/C(=O)O[C@H]2[C@H](O)C[C@](O)(C(=O)[O-])C[C@H]2O)ccc1O; InChIKey VTMFDSJJVNQXLT-KSQYBWRXSA-M; synonyms (1S,3R,4S,5R)-1,3,5-trihydroxy-4-{[(2E)-3-(4-hydroxy-3-methoxyphenyl)prop-2-enoyl]oxy}cyclohexanecarboxylate; 4-O-feruloyl-D-quinate anion; ChEBI 60078; reaction: CoA + 4-O-feruloyl-D-quinate => Quinate + Feruloyl-CoA (rxn48947)
O-phosphoviomycin (cpd40081): formula C25H45N13O13P, charge 1; SMILES NC(=O)N/C=C1\NC(=O)[C@H](CO)NC(=O)[C@H](COP(=O)([O-])[O-])NC(=O)[C@@H](NC(=O)C[C@@H]([NH3+])CCC[NH3+])CNC(=O)[C@H]([C@H]2C[C@H](O)[NH+]=C(N)N2)NC1=O; InChIKey KFNFRHMHJQINPB-GHXCTMGLSA-O; synonyms [(2S,5S,8Z,11S,15S)-8-[(carbamoylamino)methylidene]-15-{[(3S)-3,6-diammoniohexanoyl]amino}-11-[(4R,6S)-6-hydroxy-2-iminiohexahydropyrimidin-4-yl]-5-(hydroxymethyl)-3,6,9,12,16-pentaoxo-1,4,7,10,13-pentaazacyclohexadecan-2-yl]methyl phosphate; ChEBI 60080; reaction: ATP + viomycin <=> ADP + H+ + O-phosphoviomycin (rxn49354)
viomycin (cpd40082): formula C25H46N13O10, charge 3; SMILES NC(=O)N/C=C1\NC(=O)[C@H](CO)NC(=O)[C@H](CO)NC(=O)[C@@H](NC(=O)C[C@@H]([NH3+])CCC[NH3+])CNC(=O)[C@H]([C@H]2C[C@H](O)[NH+]=C(N)N2)NC1=O; InChIKey GXFAIFRPOKBQRV-GHXCTMGLSA-Q; ChEBI 60081; reaction: ATP + viomycin <=> ADP + H+ + O-phosphoviomycin (rxn49354)